Organism: Homo sapiens
EC: 2.1.1.354
Location: Nucleus; Cytoplasm
General function: Involved in zinc ion binding
Specific function: Histone methyltransferase. Specifically methylates 'Lys-4' and 'Lys-5' of histone H3, inducing di- and tri-methylation, but not monomethylation. Plays an important role in transcriptional activation as a member of an RNA polymerase complex. Binds DNA containing 5'-CCCTCC-3' or 5'-GAGGGG-3' sequences.
Domains: SET (PF00856), zf-MYND (PF01753)

## Reactions
S-Adenosylmethionine + L-lysine-[histone] = S-Adenosylhomocysteine + N(6)-methyl-L-lysine-[histone] (experimental data)

## Associated metabolites
S-Adenosylmethionine; S-Adenosylhomocysteine

## Gene Ontology
Cellular component: nucleus; cytoplasm
Function: cation binding; ion binding; metal ion binding; binding; transition metal ion binding; zinc ion binding
Molecular function: metal ion binding; zinc ion binding; histone-lysine N-methyltransferase activity

## References
PMID 14702039, PMID 15489334, PMID 16710414, PMID 15235609

Protein: Histone-lysine N-methyltransferase SMYD3 (gene SMYD3, UniProt Q9H7B4, HMDBP09037, locus 1q44); also called Zinc finger MYND domain-containing protein 1, SET and MYND domain-containing protein 3